MNXR173192: D-xylose:NADP+ 1-oxidoreductase

Reaction: alpha-D-xylose + NADP(+) = D-xylono-1,5-lactone + H(+) + NADPH
Mass and charge balanced.
EC numbers: 1.1.1.179 (D-xylose 1-dehydrogenase (NADP(+), D-xylono-1,5-lactone-forming))

The same reaction in each source database:
- ModelSEED rxn15187 (D-xylose:NADP+ 1-oxidoreductase; D-xylose (nicotinamide adenine dinucleotide phosphate) dehydrogenase; D-xylose 1-dehydrogenase (NADP); D-xylose 1-dehydrogenase (NADP+); D-xylose-NADP dehydrogenase; D-xylose:NADP+ oxidoreductase; R01430): NADP + alpha-D-Xylose = NADPH + H+ + D-Xylonolactone
